Organism: Bos taurus (Bovine)

Sub-pathway: alpha-D-mannose 1-phosphate from D-fructose 6-phosphate
Step 1 of 2: Mannose-6-phosphate isomerase, gene MPI, UniProt Q3SZI0, EC 5.3.1.8
  D-mannose 6-phosphate = D-fructose 6-phosphate [RHEA:12356]
  Cofactors: Zn(2+)
  Location: Cytoplasm
Step 2 of 2: Phosphomannomutase 2, gene PMM2, UniProt Q3SZJ9, EC 5.4.2.8
  alpha-D-mannose 1-phosphate = D-mannose 6-phosphate [RHEA:11140]
  Location: Cytoplasm

Sub-pathway: GDP-alpha-D-mannose from alpha-D-mannose 1-phosphate (GTP route)
Step 1 of 1: Mannose-1-phosphate guanylyltransferase catalytic subunit beta, gene GMPPB, UniProt Q2YDJ9, EC 2.7.7.13
  alpha-D-mannose 1-phosphate + GTP + H(+) <=> GDP-alpha-D-mannose + diphosphate [RHEA:15229]
  Cofactors: Mg(2+)
  Regulation: Enzyme activity is reduced by incorporation into the GMPPA-GMPPB mannose-1-phosphate guanylyltransferase complex. Allosterically inhibited, when part of the GMPPA-GMPPB complex, by GDP-alpha-D-mannose binding to GMPPA.
  Location: Cytoplasm
  Evidence for the pathway: by similarity

Pathway: GDP-alpha-D-mannose biosynthesis (nucleotide-sugar biosynthesis) in Bos taurus (Bovine).
